A compound

Properties:
Formula: C22H18N2O4
Exact mass: 374.1267
Mol weight: 374.3893

Name of this compound: N-(3-Benzooxazol-2-yl-4-hydroxy-phenyl)-2-p-tolyloxyacetamide
KEGG compound C11564

Cross-references:
PubChem: 13729
ChEBI: 7088
NIKKAJI: J1.679.144J
